GPI18 (SGD:S000000208)
Organism: Saccharomyces cerevisiae S288C
Type: Gene Ontology causal activity model

Annotated activities:
- GPI18 has dol-P-Man:Man(1)GlcN-acyl-PI alpha-1,6-mannosyltransferase activity; part of GPI anchor biosynthetic process [PMID 15623507, PMID 15720390]
Other statements:
- GPI18 (located in endoplasmic reticulum membrane) [PMID 17615295]
- GPI18 (located in endoplasmic reticulum) [PMID 17615295]
- GPI18 (located in mitochondrion) [PMID 16823961]
- GPI18 (part of mannosyltransferase complex) [PMID 17615295]